APOC2: pathway-derived functional interactions
Reactome functional interaction network. Organism: Homo sapiens.

APOC2 acts on [activation, same complex, shared input] APOA1, APOA2, APOA4, APOB, APOE.
APOC2 acts on and is acted on by [activation, catalysis] GPIHBP1, LPL.
APOC2 acts on and is inhibited (-) by [activation, inhibition, same complex, shared input] APOC3.
APOC2 is acted on by [catalysis] LDLR, LRP1, LRP2, LRP8.
APOC2 is acted on by [expression control] HNF4A.
APOC2 is functionally linked, without direction, to [same complex, shared input] AGRN, GPC1, GPC2, GPC3, GPC4, GPC5, GPC6, HSPG2, SDC1, SDC2, SDC3, SDC4.
APOC2 is functionally linked, without direction, to [same reaction] APOA5.